luteolin + S-adenosyl-L-methionine = diosmetin + S-adenosyl-L-homocysteine + H(+)
Rhea reaction RHEA:79467

Left side:
- luteolin [luteolin-7-olate]: CHEBI:57545; formula C15H9O6, charge -1; SMILES O=c1cc(-c2ccc(O)c(O)c2)oc2cc([O-])cc(O)c12
- S-adenosyl-L-methionine [S-adenosyl-L-methionine zwitterion]: CHEBI:59789; formula C15H23N6O5S, charge 1; SMILES C[S+](CC[C@H]([NH3+])C(=O)[O-])C[C@H]1O[C@@H](n2cnc3c(N)ncnc32)[C@H](O)[C@@H]1O
Right side:
- diosmetin [diosmetin-7-olate]: CHEBI:192749; formula C16H11O6, charge -1; SMILES COc1ccc(-c2cc(=O)c3c(O)cc([O-])cc3o2)cc1O
- S-adenosyl-L-homocysteine [S-adenosyl-L-homocysteine zwitterion]: CHEBI:57856; formula C14H20N6O5S, charge 0; SMILES Nc1ncnc2c1ncn2[C@@H]1O[C@H](CSCC[C@H]([NH3+])C(=O)[O-])[C@@H](O)[C@H]1O
- H(+) [hydron]: CHEBI:15378; formula H, charge 1; SMILES [H+]
Reaction SMILES (left to right): O=C1C=C(C2=CC=C(O)C(O)=C2)OC2=CC([O-])=CC(O)=C12.C[S+](CC[C@H]([NH3+])C(=O)[O-])C[C@H]1O[C@@H](N2C=NC3=C2N=CN=C3N)[C@H](O)[C@@H]1O>>COC1=CC=C(C2=CC(=O)C3=C(C=C([O-])C=C3O)O2)C=C1O.NC1=NC=NC2=C1N=CN2[C@@H]1O[C@H](CSCC[C@H]([NH3+])C(=O)[O-])[C@@H](O)[C@H]1O.[H+]
Status: approved, chemically balanced.

Literature: PMID:38474023
